ICAM1: innate immunity interactions
Curated in InnateDB. Organism: Homo sapiens.

- Complex of 3 interactors (physical association). enzyme linked immunosorbent assay, PMID 12208882
- Complex of 3 interactors (physical association; ICAM1 dna). electrophoretic mobility supershift assay, endothelial cell, coronary artery, PMID 18490752
- Complex of 3 interactors (physical association; ITGAM dna). enzyme linked immunosorbent assay, PMID 12208882
- Complex of 5 interactors (physical association; CSF2RB dna). anti bait coimmunoprecipitation, eosinophil, peripheral blood, PMID 18322230
- EGFR interacts with ICAM1 (physical association). pull down, epithelial cell, carcinoma cell line, PMID 16799092; affinity chromatography technology, PMID 16799092
- ICAM1 interacts with EZR (physical association). affinity chromatography technology, PMID 9705328; anti bait coimmunoprecipitation, lymphocyte, bone marrow, PMID 16546130
- ICAM1 interacts with NFKB1 (physical association; ICAM1 dna). electrophoretic mobility supershift assay, fibroblast, melanoma cell line, PMID 17855547
- ICAM1 interacts with RELA (physical association; ICAM1 dna). electrophoretic mobility supershift assay, fibroblast, melanoma cell line, PMID 17855547; unspecified method, PMID 7972116
- ICAM1 interacts with SLC3A2 (physical association). coimmunoprecipitation, epithelial cell, colorectal adenocarcinoma cell line, PMID 12716892
- ICAM1 interacts with STAT1 (physical association; ICAM1 dna). unspecified method, PMID 9990314; unspecified method, PMID 10383940; chromatin immunoprecipitation assays, epithelial cell, colonic adenocarcinoma cell line, PMID 18566411
- ICAM1 interacts with STAT3 (transcriptional regulation; ICAM1 dna). electrophoretic mobility supershift assay, fibroblast, kidney, PMID 7592760
- ICAM1 physically interacts with NFKB1 (physical interaction; ICAM1 dna). chromatin immunoprecipitation assays, kidney cell line, PMID 15657065
- ICAM1 physically interacts with RELA (physical interaction; ICAM1 dna). chromatin immunoprecipitation assays, kidney cell line, PMID 15657065
- ICAM1 physically interacts with STAT3 (physical interaction; ICAM1 dna). electrophoretic mobility supershift assay, fibroblast, kidney, PMID 7592760
- ICAM1 physically interacts with Stat1 (physical interaction; ICAM1 dna). electrophoretic mobility supershift assay, pro-B cell, peripheral blood, PMID 7592760
- ICAM1 physically interacts with Stat3 (physical interaction; ICAM1 dna). electrophoretic mobility supershift assay, pro-B cell, peripheral blood, PMID 7592760